MNXR184610: reaction in the MetaNetX namespace

Reaction: 4-hydroxybenzoyl-CoA + 2 H(+) + Reduced-2-4Fe-4S-Ferredoxins = benzoyl-CoA + Oxidized-2-4Fe-4S-Ferredoxins + H2O
Mass and charge balanced.
Compounds:
- 4-hydroxybenzoyl-CoA (MNXM1104715; chebi:57356), C28H36N7O18P3S, charge -4, SMILES CC(C)(COP(=O)([O-])OP(=O)([O-])OC[C@H]1O[C@@H](N2C=NC3=C2N=CN=C3N)[C@H](O)[C@@H]1OP(=O)([O-])[O-])[C@@H](O)C(=O)NCCC(=O)NCCSC(=O)C1=CC=C(O)C=C1
- H(+) (MNXM1; mnx:PROTON), H, charge 1, SMILES [H+]
- Reduced-2-4Fe-4S-Ferredoxins (MNXM732534; seedM:cpd28062), Fe4S4*16, charge 10, SMILES [*][*][Fe+2]1([*][*])S[Fe+3]([*][*])([*][*])S1.[*][*][Fe+2]1([*][*])S[Fe+3]([*][*])([*][*])S1
- benzoyl-CoA (MNXM1363941; chebi:57369), C28H36N7O17P3S, charge -4, SMILES CC(C)(COP(=O)([O-])OP(=O)([O-])OC[C@H]1O[C@@H](N2C=NC3=C2N=CN=C3N)[C@H](O)[C@@H]1OP(=O)([O-])[O-])[C@@H](O)C(=O)NCCC(=O)NCCSC(=O)C1=CC=CC=C1
- Oxidized-2-4Fe-4S-Ferredoxins (MNXM732260; seedM:cpd27738), Fe4S4*16, charge 12, SMILES [*][*][Fe+3]1([*][*])S[Fe+3]([*][*])([*][*])S1.[*][*][Fe+3]1([*][*])S[Fe+3]([*][*])([*][*])S1
- H2O (WATER; mnx:WATER), H2O, charge 0, SMILES [H]O[H]
EC numbers: 1.3.7.9 (Transferred entry: 1.1.7.1)

The same reaction in each source database:
- ModelSEED rxn42441: H2O + Benzoyl-CoA + Oxidized-2-4Fe-4S-Ferredoxins = 2 H+ + 4-Hydroxybenzoyl-CoA + Reduced-2-4Fe-4S-Ferredoxins
